A KEGG ortholog group

## Reactions catalysed
2-Propyn-1-ol + 2 Ferricytochrome c <=> 2-Propynal + 2 Ferrocytochrome c + 2 H+ (R05062)
Ethanol + 2 Ferricytochrome c <=> 2 Ferrocytochrome c + Acetaldehyde + 2 H+ (R05198)
2-Chloroethanol + 2 Ferricytochrome c <=> Chloroacetaldehyde + 2 Ferrocytochrome c + 2 H+ (R05285)

## Pathways
Glycolysis / Gluconeogenesis (map00010)
Pyruvate metabolism (map00620)
Chloroalkane and chloroalkene degradation (map00625)
Metabolic pathways (map01100)
Biosynthesis of secondary metabolites (map01110)
Microbial metabolism in diverse environments (map01120)

## Functional classification
Enzymes > 1. Oxidoreductases > 1.1  Acting on the CH-OH group of donors > 1.1.2  With a cytochrome as acceptor > 1.1.2.8  this ortholog

This ortholog is alcohol dehydrogenase (cytochrome c).
KEGG ortholog K00114
Symbol: exaA
EC: 1.1.2.8

## Genes in model organisms
Pseudomonas aeruginosa PAO1: exaA

## Cross-references
COG: COG4993
GO: 0052934

## References
Tamaki T et al. Cloning and sequencing of the gene cluster encoding two subunits of membrane-bound alcohol dehydrogenase from Acetobacter polyoxogenes. Biochim Biophys Acta 1088:292-300 (1991) PMID:2001402
Toyama H et al. Three distinct quinoprotein alcohol dehydrogenases are expressed when Pseudomonas putida is grown on different alcohols. J Bacteriol 177:2442-50 (1995) PMID:7730276
Schobert M and Gorisch H. Cytochrome c550 is an essential component of the quinoprotein ethanol oxidation system in Pseudomonas aeruginosa: cloning and sequencing of the genes encoding cytochrome c550 and an adjacent acetaldehyde dehydrogenase. Microbiology 145 ( Pt 2):471-81 (1999) doi:10.1099/13500872-145-2-471
